LRRC8D: pathway-derived functional interactions
Reactome functional interaction network. Organism: Homo sapiens.

LRRC8D is functionally linked, without direction, to [same complex] LRRC8A.